A model of demethylation pathway selection in TET-induced DNA demethylation
Minimal role of base excision repair in TET-induced global DNA demethylation in HEK293T cells. Chunlei Jin, et al. Epigenetics. 2015 Nov;10(11):1006-1013. PMC4844212, F6

A model of demethylation pathway selection in TET-induced DNA demethylation. When TET proteins globally oxidize 5mC in genomic DNA (upper part), the BER-based active pathway is triggered but quickly becomes saturated mainly due to the lack of BER genes adaptive upregulation in response to DNA damage. Only a few 5fC and 5caC sites are cleaved and various types of DNA damage (e.g., AP-sites, SSBs) are produced as the end products. By contrast, through DNA replication, almost all 5hmC, 5fC, and 5caC sites are efficiently converted into unmodified cytosine at no risk of DNA damage. Thus, the DNA-replication dependent passive pathway is selected as the predominant way for TET-induced global DNA demethylation. However, when TET proteins only oxidize 5mC in specific genomic loci (lower part), the TDG-BER capacity is enough to quickly complete the whole active demethylation process at these specific loci before DNA replication starts. Thus, the BER-based active demethylation pathway efficiently underlies TET-induced locus-specific DNA demethylation.
